MNXR120143: reaction in the MetaNetX namespace

Reaction: 3-hydroxy-4-methyl-L-proline + a lineolate-L-ornithine-L-threonine-trans-hydroxy-L-proline-3-hydroxy-L-homotyrosine-L-threonyl-[acp] + ATP = a lineolate-L-ornithine-L-threonine-trans-hydroxy-L-proline-3-hydroxy-L-homotyrosine-L-threonine-4-methyl-3-hydroxy-prolyl-[acp] + H(+) + ADP + phosphate
Mass and charge balanced.
Compounds:
- 3-hydroxy-4-methyl-L-proline (MNXM147832; metacycM:CPD-17747), C6H11NO3, charge 0, SMILES C[C@H]1C[NH2+][C@H](C(=O)[O-])[C@H]1O
- a lineolate-L-ornithine-L-threonine-trans-hydroxy-L-proline-3-hydroxy-L-homotyrosine-L-threonyl-[acp] (MNXM148319; metacycM:CPD-17746), C60H98N9O19PS*2, charge 0, SMILES [*]N[C@@H](COP(=O)([O-])OCC(C)(C)[C@@H](O)C(=O)NCCC(=O)NCCSC(=O)[C@@H](NC(=O)[C@@H](NC(=O)[C@@H]1C[C@@H](O)CN1C(=O)[C@@H](NC(=O)C(CCC[NH3+])NC(=O)CCCCCCC/C=C\C/C=C\CCCCC)[C@@H](C)O)[C@@H](O)CC1=CC=C(O)C=C1)[C@@H](C)O)C([*])=O
- ATP (MNXM3; chebi:30616), C10H12N5O13P3, charge -4, SMILES NC1=NC=NC2=C1N=CN2[C@@H]1O[C@H](COP(=O)([O-])OP(=O)([O-])OP(=O)([O-])[O-])[C@@H](O)[C@H]1O
- a lineolate-L-ornithine-L-threonine-trans-hydroxy-L-proline-3-hydroxy-L-homotyrosine-L-threonine-4-methyl-3-hydroxy-prolyl-[acp] (MNXM147833; metacycM:CPD-17750), C66H107N10O21PS*2, charge 0, SMILES [*]N[C@@H](COP(=O)([O-])OCC(C)(C)[C@@H](O)C(=O)NCCC(=O)NCCSC(=O)[C@@H]1[C@@H](O)[C@@H](C)CN1C(=O)[C@@H](NC(=O)[C@@H](NC(=O)[C@@H]1C[C@@H](O)CN1C(=O)[C@@H](NC(=O)C(CCC[NH3+])NC(=O)CCCCCCC/C=C\C/C=C\CCCCC)[C@@H](C)O)[C@@H](O)CC1=CC=C(O)C=C1)[C@@H](C)O)C([*])=O
- H(+) (MNXM1; mnx:PROTON), H, charge 1, SMILES [H+]
- ADP (MNXM40333; chebi:456216), C10H12N5O10P2, charge -3, SMILES NC1=NC=NC2=C1N=CN2[C@@H]1O[C@H](COP(=O)([O-])OP(=O)([O-])[O-])[C@@H](O)[C@H]1O
- phosphate (MNXM9; chebi:43474), HO4P, charge -2, SMILES [H]OP(=O)([O-])[O-]
EC numbers: 6.3.2

The same reaction in each source database:
- MetaCyc RXN-16505: a lineolate-L-ornithine-L-threonine-trans-hydroxy-L-proline-3-hydroxy-L-homotyrosine-L-threonyl-[acp] + 3-hydroxy-4-methyl-L-proline + ATP => a lineolate-L-ornithine-L-threonine-trans-hydroxy-L-proline-3-hydroxy-L-homotyrosine-L-threonine-4-methyl-3-hydroxy-prolyl-[acp] + ADP + phosphate + H+
- ModelSEED rxn47205: ATP + 3-hydroxy-4-methyl-L-proline + CPD-17746 = ADP + Phosphate + H+ + CPD-17750
